Possible Homo sapiens genes, matched automatically to the figure's text: SUB1, COP1, DET1, DDB1

Caption: A model of phytochrome signal transduction. Activated phytochrome (Pfr) is proposed to regulate transcription through several parallel pathways. A rapid response involves Pfr translocation to the nucleus, where it binds transcription factors of the bHLH family (in particular PIF3). Key regulatory transcription factors (RTFs) that are responsible for inducing a range of light-regulated genes are subsequently activated. In a second nuclear-localized pathway, phytochromes are proposed to bind response regulators (RR), which stabilize them in the activated form and can induce light-regulated gene expression by inhibiting COP1-, COP10- and CSN-dependent proteolysis of the HY5 transcription factor and by binding to activated cryptochromes (cry). In all cases, regulation of the genes responsible for photomorphogenesis is predicted to require chromatin remodelling mediated by the DET1/DDB1 nucleosome-binding complex. In the cytoplasm, phytochrome may activate gene expression through G-proteins (G), calcium and cGMP-dependent pathways, which are regulated by SUB1. In addition, phytochromes may be sequestered away from the signalling-competent pool by PKS1. Elements involved in signalling from specific photoreceptors or controlling specific responses have not been included.
Paper: Phytochrome-mediated photoperception and signal transduction in higher plants. Eberhard Schäfer, et al. EMBO Rep. 2002 Nov;3(11):1042-1048. PMC1307593, F2
Pathway figure: A model of phytochrome signal transduction
